Ortholog: sterol 12-alpha-hydroxylase
KEGG ortholog K07431
Symbol: CYP8B1
EC: 1.14.14.139

[Reactions catalysed]
  7alpha-Hydroxycholest-4-en-3-one + [Reduced NADPH---hemoprotein reductase] + Oxygen <=> 4-Cholesten-7alpha,12alpha-diol-3-one + [Oxidized NADPH---hemoprotein reductase] + H2O (R04826)
  3alpha,7alpha-Dihydroxy-5beta-cholestane + [Reduced NADPH---hemoprotein reductase] + Oxygen <=> 3alpha,7alpha,12alpha-Trihydroxy-5beta-cholestane + [Oxidized NADPH---hemoprotein reductase] + H2O (R07204)

[Pathways]
  Primary bile acid biosynthesis (map00120)
  Metabolic pathways (map01100)
  PPAR signaling pathway (map03320)

[Modules]
  Bile acid biosynthesis, cholesterol => cholate/chenodeoxycholate (M00104)

[Functional classification]
  KEGG Orthology (KO) > Brite Hierarchies > Protein families: metabolism > Cytochrome P450
  Enzymes > 1. Oxidoreductases > 1.14  Acting on paired donors, with incorporation or reduction of molecular oxygen > 1.14.14  With reduced flavin or flavoprotein as one donor, and incorporation of one atom of oxygen into the other donor > 1.14.14.139  5beta-cholestane-3alpha,7alpha-diol 12alpha-hydroxylase
  Cytochrome P450 > Cytochrome P450, animal type > CYP8 family

[Genes in model organisms]
  Homo sapiens (human): CYP8B1
  Mus musculus (house mouse): Cyp8b1
  Rattus norvegicus (rat): Cyp8b1
  Danio rerio (zebrafish): cyp8b1.2, cyp8b1.1, cyp8b1.3

[Cross-references]
  GO: 0008397

[References]
  Gafvels M et al. Structure and chromosomal assignment of the sterol 12alpha-hydroxylase gene (CYP8B1) in human and mouse: eukaryotic cytochrome P-450 gene devoid of introns. Genomics 56:184-96 (1999) doi:10.1006/geno.1998.5606
  Russell DW. The enzymes, regulation, and genetics of bile acid synthesis. Annu Rev Biochem 72:137-74 (2003) doi:10.1146/annurev.biochem.72.121801.161712
